CELSR1 (cadherin, EGF LAG seven-pass G-type receptor 1 (flamingo homolog, Drosophila))
Signalling relations curated in SPIKE. Organism: Homo sapiens.

- Member of: Adhesion GPCRs (family)
- Interacts with: PSAP (IP) [PMID 16169070, 16713569]